A pathway in Homo sapiens.

How the pathway is wired (the order is not curated; it follows the arrows of the diagram):
1. PORCN -> Frizzled ligands (WNT3A, WNT7A, WNT11, WNT1, WNT5B, WNT2, WNT2B, WNT6, WNT5A, WNT16, WNT4, WNT3, WNT10B, WNT7B, WNT10A)
2. Frizzled ligands (WNT3A, WNT7A, WNT11, WNT1, WNT5B, WNT2, WNT2B, WNT6, WNT5A, WNT16, WNT4, WNT3, WNT10B, WNT7B, WNT10A) binds (FZD3, FZD8, FZD10, FZD7, FZD4 (SFRP4), FZD1, FZD6, FZD5, FZD9, FZD2) (inhibited by SERPINF1, (SFRP1, SFRP2, SFRP4, SFRP5))
3. (FZD3, FZD8, FZD10, FZD7, FZD4 (SFRP4), FZD1, FZD6, FZD5, FZD9, FZD2) -> (DVL3, DVL2, DVL1)
4. (DVL3, DVL2, DVL1) -| GSK3B
5. WIF1 -| Frizzled ligands (WNT3A, WNT7A, WNT11, WNT1, WNT5B, WNT2, WNT2B, WNT6, WNT5A, WNT16, WNT4, WNT3, WNT10B, WNT7B, WNT10A)
6. NOTUM -| Frizzled ligands (WNT3A, WNT7A, WNT11, WNT1, WNT5B, WNT2, WNT2B, WNT6, WNT5A, WNT16, WNT4, WNT3, WNT10B, WNT7B, WNT10A)
7. CER1 -| Frizzled ligands (WNT3A, WNT7A, WNT11, WNT1, WNT5B, WNT2, WNT2B, WNT6, WNT5A, WNT16, WNT4, WNT3, WNT10B, WNT7B, WNT10A)
8. MIR1247 -| WNT3 (PMID 29991871)
9. (DKK1, DKK2, DKK4) -| (LRP5, LRP6)
10. SOST -| (LRP5, LRP6)
11. KREM1 (KREMEN1) -| (LRP5, LRP6)
12. (NKD1, NKD2) -| (DVL3, DVL2, DVL1)
13. CXXC4 -| (DVL3, DVL2, DVL1)
14. SENP2 -| (DVL3, DVL2, DVL1)
15. MIR15B -| GSK3B (PMID 29991871)
16. lncRNA-LALR1 -| AXIN1
17. MIR452 -| SOX7
18. SOX7 -| CTNNB1
19. CTNNB1 -> CTNNB1 {P at Ser37, P at Ser33, P at Thr41} (catalysed by GSK3B)
20. CTNNB1 -> (LEF1 {P at Thr265, P at Ser200, P at Ser132, P at Ser166, P at Thr155}, TCF7L1, TCF7L2 {P at Thr212, P at Thr201}, TCF7, CTNNB1) (inhibited by CTNNBIP1, CHD8, SOX17)
21. CTNNB1 {P at Ser37, P at Ser33, P at Thr41} -> CTNNB1 {P at Ser33, Ub, P at Thr41, P at Ser37}
22. CTNNB1 {P at Ser33, Ub, P at Thr41, P at Ser37} -> [26S proteasome degradation]
23. (LEF1 {P at Thr265, P at Ser200, P at Ser132, P at Ser166, P at Thr155}, TCF7L1, TCF7L2 {P at Thr212, P at Thr201}, TCF7, CTNNB1) drives transcription or translation of (PLAU, CCND1, JUN, CCND3, FOSL1, MYC, CCND2) (promoted by HBX-LINE1)
24. (PLAU, CCND1, JUN, CCND3, FOSL1, MYC, CCND2) -> Epithelial-mesenchymal transition; Cancer stem cell
25. MIR195 -| MTDH (PMID 29991871)
26. MTDH -| APC (PMID 29991871)
27. ELAVL1 -> CTNNB1 (promoted by UFC1 RNA)
28. MIR214 -| CTNNB1 (inhibited by DANCR RNA)
29. MIR214 -| EZH2
30. EZH2 -> CTNNB1 (promoted by lnc-beta-catm RNA)
31. MIR18A -| KLF4 (PMID 29991871)
32. MIR320A -| MYC (PMID 29991871)
33. lncTCF7 RNA -> CTNNB1 (dashed line)
34. (CTBP1, CTBP2) -| (LEF1 {P at Thr265, P at Ser200, P at Ser132, P at Ser166, P at Thr155}, TCF7L1, TCF7L2 {P at Thr212, P at Thr201}, TCF7, CTNNB1)
35. NLK {P} -| (LEF1 {P at Thr265, P at Ser200, P at Ser132, P at Ser166, P at Thr155}, TCF7L1, TCF7L2 {P at Thr212, P at Thr201}, TCF7, CTNNB1)

Also drawn, without a connecting line: (ROR1, RYK, ROR2); (CSNK2B, CSNK2A1, CSNK2A3, CSNK2A2); (FRAT1, FRAT2); (CSNK1A1, CSNK1A1L); CSNK1E

Members (94): DVL3, PLAU, DANCR, FRAT1, GSK3B, MIR214, CSNK2B, APC, WNT3A, FZD3, LEF1, MIR1247, CSNK1E, CCND1, FZD8, TCF7L1, WNT7A, TCF7L2, WNT11, SOX7, WNT1, JUN, LRP5, FZD10, FZD7, WNT5B, CTNNB1, WNT2, UFC1, CSNK1A1, WNT2B, SFRP4, DVL2, WNT6, CCND3, WNT5A, ROR1, FZD1, LRP6, KREMEN1, WNT16, FZD6, MIR452, RYK, WNT4, WNT3, CSNK2A1, AXIN1, WNT10B, FZD5, WNT7B, DVL1, CHD8, WNT10A, CSNK1A1L, CSNK2A3, FOSL1, MYC, CSNK2A2, CCND2, FZD9, TCF7, FZD2, ELAVL1, EZH2, ROR2, DKK1, DKK2, DKK4, SOST, SERPINF1, FRAT2, SFRP1, SFRP2, SFRP5, NOTUM, CER1, WIF1, PORCN, NKD1, NKD2, CXXC4, SENP2, NLK, CTNNBIP1, SOX17, CTBP1, CTBP2, MIR15B, MIR195, MTDH, MIR18A, KLF4, MIR320A

Pathway name: ncRNAs in Wnt signaling in hepatocellular carcinoma
Homo sapiens pathway, WikiPathways WP4336
Classified as: Wnt signaling, canonical pathway; hepatocyte; Wnt signaling pathway; hepatocellular carcinoma; stem cell; cancer pathway; altered Wnt signaling pathway

This pathway is based on the Wnt signaling pathway with information on lncRNA involvement in hepatocellular carcinoma from Fig 3 in Klingenberg et al. Phosphorylation sites were added based on information from PhosphoSitePlus (R), www.phosphosite.org.

Linked pathways: 26S proteasome degradation
Diagram labels: Scaffold; Transcriptional activation; Nucleus
Notes on components:
- GSK3B: MOUSE:KG38 MOUSE
References:
- Vasuri F et al. (2018) Role of microRNAs in the main molecular pathways of hepatocellular carcinoma. World J Gastroenterol. PMID 29991871
- Klingenberg M et al. (2017) Non-coding RNA in hepatocellular carcinoma: Mechanisms, biomarkers and therapeutic targets. J Hepatol. PMID 28438689
- Nusse R (2005) Wnt signaling in disease and in development. Cell Res. PMID 15686623
- Hornbeck PV et al. (2015) PhosphoSitePlus, 2014: mutations, PTMs and recalibrations. Nucleic Acids Res. PMID 25514926